# Cyp4a10, cytochrome P450, family 4, subfamily a, polypeptide 10 (Mus musculus)

Lipid-related gene in the LIPID MAPS Proteome Database (LMP002995). Gene ID 13117. UniProt O88833.

Synonyms: AI647584; Cyp4a; D4Rp1; RP1
Map Location: 4 D1 4 53.05 cM
Catalytic Activity: Octane + 2 reduced rubredoxin + O(2) + 2 H(+) = 1-octanol + 2 oxidized rubredoxin + H(2)O.
Cofactor: Name=heme; Xref=ChEBI:CHEBI:30413; Evidence= ;
Function: Cytochromes P450 are a group of heme-thiolate monooxygenases. In liver microsomes, this enzyme is involved in an NADPH-dependent electron transport pathway. It oxidizes a variety of structurally unrelated compounds, including steroids, fatty acids, and xenobiotics.
Similarity: Belongs to the cytochrome P450 family.
Subcellular Location: Endoplasmic reticulum membrane; Peripheral membrane protein. Microsome membrane; Peripheral membrane protein.
GO function: alkane 1-monooxygenase activity (IEA); arachidonic acid omega-hydroxylase activity (IEA); heme binding (IEA); iron ion binding (IEA); monooxygenase activity (TAS)
GO process: fatty acid metabolic process (TAS)
GO component: endoplasmic reticulum (IEA); intracellular membrane-bounded organelle (IDA); membrane (IEA)
Domains: Cytochrome P450; Cytochrome P450, E-class, group I; Cytochrome P450, conserved site